nagilactone C
Rattus norvegicus, Comparative Toxicogenomics Database, MeSH C004552

Effects on cell and tissue processes:
- nagilactone C results in decreased cellular metabolic process, in Connective Tissue, Cell Line, Tumor (PMID 1240811)
